Published model mus_musculus: Phosphonate and phosphinate metabolism
Organism: an organism that the file does not name
3 reactions.
The model file names no subsystems; reactions are grouped by the subsystem or pathway that their identifiers have in BiGG, VMH, KEGG or MetaCyc, so a group may be only a fragment of its pathway.

1. CTP:choline-phosphate cytidylyltransferase
   CTP + N-Trimethyl-2-aminoethylphosphonate -> Pyrophosphate + CMP-N-trimethyl-2-aminoethylphosphonate  (cytosol)

2. CTP:ethanolamine-phosphate cytidylyltransferase
   CTP + (2-Aminoethyl)phosphonate -> Pyrophosphate + CMP-2-aminoethylphosphonate  (cytosol)

3. rxn03369
   N-Acylsphingosine + CMP-2-aminoethylphosphonate -> CMP + Ceramide 2-aminoethylphosphonate  (cytosol)